Organism: Homo sapiens

Ligands in cell-cell communication lists:
NTN1 (Netrin-1): listed by Baccin 2019 (via LIANA), CellChatDB v2, CellPhoneDB v5, CellTalkDB, Cellinker (via LIANA), ConnectomeDB2025, EMBRACE (via LIANA), HPMR (via LIANA), ICELLNET v2, LIANA consensus, LRdb, NicheNet v1, NicheNet v2, OmniPath ligrecextra, Ramilowski 2015, connectomeDB2020, iTALK; Netrin signalling; cell-cell contact; Signaling by Netrin; ligand-receptor; secreted ligand; literature supported; stimulation; PMID 22685302, 12810718, 8861902, 10399920, 9950216, 22782894, 29503192, 25123307, 26190107, 11239160, 19721007, 20434207, 25881791
NTN4 (Netrin-4): listed by Baccin 2019 (via LIANA), CellTalkDB, Cellinker (via LIANA), ConnectomeDB2025, EMBRACE (via LIANA), LIANA consensus, LRdb, NicheNet v1, NicheNet v2, OmniPath ligrecextra, Ramilowski 2015, Raredon 2019, connectomeDB2020, iTALK; secreted ligand; inferred from the human pair; literature supported; stimulation; Laminins; PMID 17174565, 19721007
DSCAM (Cell adhesion molecule DSCAM): listed by CellTalkDB, EMBRACE (via LIANA), LIANA consensus, LRdb, NicheNet v1, NicheNet v2, OmniPath ligrecextra, Ramilowski 2015, iTALK; putative; predicted; PMID 19196994
SLIT2 (Slit homolog 2 protein): listed by CellTalkDB, EMBRACE (via LIANA), LIANA consensus, LRdb, NicheNet v1, OmniPath ligrecextra, Ramilowski 2015, iTALK; putative; predicted; PMID 32196115
DRAXIN (Draxin): listed by CellTalkDB, Cellinker (via LIANA), ConnectomeDB2025, LIANA consensus, NicheNet v2; PMID 29503192
IGFBPL1 (Insulin-like growth factor-binding protein-like 1): listed by Cellinker (via LIANA), ICELLNET v2, LIANA consensus, NicheNet v2; Growth factor; PMID 32822567
PSG7 (Pregnancy-specific beta-1-glycoprotein 7): listed by Cellinker (via LIANA), ICELLNET v2, LIANA consensus, NicheNet v2; PMID 32822567
APP (Amyloid-beta precursor protein): listed by CellTalkDB, ConnectomeDB2025, LIANA consensus; inferred from the human pair; PMID 22782894
PSG9 (Pregnancy-specific beta-1-glycoprotein 9): listed by Cellinker (via LIANA), LIANA consensus, NicheNet v2
CBLN4 (Cerebellin-4): listed by ConnectomeDB2025; PMID 24400119
F2 (Prothrombin): listed by Qiao 2014
ICAM5 (Intercellular adhesion molecule 5): listed by ICELLNET v2; Cell adhesion; PMID 32822567
IGFBP7 (Insulin-like growth factor-binding protein 7): listed by ICELLNET v2; Growth factor; PMID 32822567
LTF (Lactotransferrin): listed by ICELLNET v2; PMID 32822567
NTN3 (Netrin-3): listed by ConnectomeDB2025; inferred from the human pair; PMID 10366627
ROBO1 (Roundabout homolog 1): listed by NicheNet v1; predicted
ROBO2 (Roundabout homolog 2): listed by NicheNet v1; predicted
SFRP2 (Secreted frizzled-related protein 2): listed by NicheNet v1; predicted
SLIT1 (Slit homolog 1 protein): listed by NicheNet v1; predicted
WFIKKN2 (WAP, Kazal, immunoglobulin, Kunitz and NTR domain-containing protein 2): listed by ICELLNET v2; PMID 32822567

Receptor: DCC
Protein name: Netrin receptor DCC